Organism: Arabidopsis thaliana
Source: GreenCells
Tissue: shoot apex

Published markers (1):
- SEOR1 (sieve element occlusion amino-terminus protein): SEOR1; https://doi.org/10.1016/j.devcel.2021.02.021

Cell type: Sieve element, shoot apex
